Equation: retinal + NAD(+) + H2O = retinoate + NADH + 2 H(+)
Left side:
- retinal: CHEBI:15035; formula C20H28O, charge 0; SMILES CC1=C(C=CC(C)=CC=CC(C)=CC=O)C(C)(C)CCC1
- NAD(+) [NAD(1−)]: CHEBI:57540; formula C21H26N7O14P2, charge -1; SMILES NC(=O)c1ccc[n+]([C@@H]2O[C@H](COP(=O)([O-])OP(=O)([O-])OC[C@H]3O[C@@H](n4cnc5c(N)ncnc54)[C@H](O)[C@@H]3O)[C@@H](O)[C@H]2O)c1
- H2O [water]: CHEBI:15377; formula H2O, charge 0; SMILES O
Right side:
- retinoate: CHEBI:15036; formula C20H27O2, charge -1; SMILES CC1=C(C=CC(C)=CC=CC(C)=CC(=O)[O-])C(C)(C)CCC1
- NADH [NADH(2−)]: CHEBI:57945; formula C21H27N7O14P2, charge -2; SMILES NC(=O)C1=CN([C@@H]2O[C@H](COP(=O)([O-])OP(=O)([O-])OC[C@H]3O[C@@H](n4cnc5c(N)ncnc54)[C@H](O)[C@@H]3O)[C@@H](O)[C@H]2O)C=CC1
- 2 x H(+) [hydron]: CHEBI:15378; formula H, charge 1; SMILES [H+]
Reaction SMILES (left to right): [H]C(=O)C=C(C)C=CC=C(C)C=CC1=C(C)CCCC1(C)C.NC(=O)C1=CC=C[N+]([C@@H]2O[C@H](COP(=O)([O-])OP(=O)([O-])OC[C@H]3O[C@@H](N4C=NC5=C4N=CN=C5N)[C@H](O)[C@@H]3O)[C@@H](O)[C@H]2O)=C1.[H]O[H]>>CC1=C(C=CC(C)=CC=CC(C)=CC(=O)[O-])C(C)(C)CCC1.NC(=O)C1=CN([C@@H]2O[C@H](COP(=O)([O-])OP(=O)([O-])OC[C@H]3O[C@@H](N4C=NC5=C4N=CN=C5N)[C@H](O)[C@@H]3O)[C@@H](O)[C@H]2O)C=CC1.[H+].[H+]
Status: approved, chemically balanced.
Specific form of: an aldehyde + NAD(+) + H2O = a carboxylate + NADH + 2 H(+) (RHEA:16185)
General form of 4 reaction(s):
- all-trans-retinal + NAD(+) + H2O = all-trans-retinoate + NADH + 2 H(+) (RHEA:42080)
- 9-cis-retinal + NAD(+) + H2O = 9-cis-retinoate + NADH + 2 H(+) (RHEA:42084)
- 11-cis-retinal + NAD(+) + H2O = 11-cis-retinoate + NADH + 2 H(+) (RHEA:47132)
- 13-cis-retinal + NAD(+) + H2O = 13-cis-retinoate + NADH + 2 H(+) (RHEA:67332)

Enzymes curated in Swiss-Prot (8 proteins, 5 organisms):
- Homo sapiens (Human): ALDH1A2 (O94788; physiological direction left-to-right; experimental; PMID:29240402, PMID:33565183); ALDH1A3 (P47895; physiological direction left-to-right; experimental; PMID:27759097)
- Mus musculus (Mouse): Aldh1a2 (Q62148; physiological direction left-to-right; experimental; PMID:15911617, PMID:8797830); Aldh1a3 (Q9JHW9; physiological direction left-to-right; experimental; PMID:15911617)
- Rattus norvegicus (Rat): Aldh1a2 (Q63639; physiological direction left-to-right; experimental; PMID:8663198); Aldh1a3 (Q8K4D8; physiological direction left-to-right; by similarity)
- Taeniopygia guttata (Zebra finch) (Poephila guttata): ALDH1A2 (Q9I8W8; physiological direction left-to-right; experimental; PMID:10985355)
- Gallus gallus (Chicken): ALDH1A2 (O93344; physiological direction left-to-right; by similarity)

Literature: PMID:7786847

Enzyme classification: EC 1.2.1.36, retinal dehydrogenase
Gene Ontology function: GO:0001758 retinal dehydrogenase (NAD+) activity
Rhea entry RHEA:16177.
